Peptidoglycan recycling in Serratia proteamaculans (strain 568)

Class: Cell wall biogenesis

Member: Anhydro-N-acetylmuramic acid kinase, gene anmK (Spro_2216), UniProt A8GDX7, EC 2.7.1.170
  1,6-anhydro-N-acetyl-beta-muramate + ATP + H2O = N-acetyl-D-muramate 6-phosphate + ADP + H(+) [RHEA:24952]
  Evidence for the pathway: by sequence model
Member: N-acetylmuramic acid 6-phosphate etherase, gene murQ (Spro_3661), UniProt A8GI17, EC 4.2.1.126
  N-acetyl-D-muramate 6-phosphate + H2O = N-acetyl-D-glucosamine 6-phosphate + (R)-lactate [RHEA:26410]
  Function: Specifically catalyzes the cleavage of the D-lactyl ether substituent of MurNAc 6-phosphate, producing GlcNAc 6-phosphate and D-lactate. Together with AnmK, is also required for the utilization of anhydro-N-acetylmuramic acid (anhMurNAc) either imported from the medium or derived from its own cell wall murein, and thus plays a role in cell wall recycling.
  Evidence for the pathway: by sequence model
